# SETD5 (SET domain containing 5)

Organism: Homo sapiens
Source: CollecTRI2
Regulator class: transcription cofactor
Content: signed links from curated resources and from text mining of abstracts (ExTRI2); counts in brackets are statements of an increase or a decrease

Activated targets (10):
- AKT1 (AKT serine/threonine kinase 1): ExTRI2; PMID 33822517
- ESRRB (estrogen related receptor beta): ExTRI2; PMID 37963940
- HIF1A (hypoxia inducible factor 1 subunit alpha): ExTRI2; PMID 35063407
- HK2 (hexokinase 2): ExTRI2; PMID 35063407
- KLF4 (KLF transcription factor 4): ExTRI2; PMID 37963940
- MAPK1 (mitogen-activated protein kinase 1): ExTRI2; PMID 31345185
- PKM (pyruvate kinase M1/2): ExTRI2; PMID 35950456
- PROM1 (prominin 1): ExTRI2; PMID 37963940
- RPS6KA1 (ribosomal protein S6 kinase A1): ExTRI2; PMID 31345185
- SEMA3A (semaphorin 3A): ExTRI2; PMID 29180574

Repressed targets (2):
- SNAI1 (snail family transcriptional repressor 1): ExTRI2; PMID 31345185
- TJP1 (tight junction protein 1): ExTRI2; PMID 31345185

Targets with no sign in the literature, given a positive sign by the database's default rules (3):
- CEBPA (CCAAT enhancer binding protein alpha): ExTRI2; PMID 34857762
- MTOR (mechanistic target of rapamycin kinase): ExTRI2; PMID 33822517
- PPARG (peroxisome proliferator activated receptor gamma): ExTRI2; PMID 34857762
